Biological pathway analysis using reactome in the liver
Genome-Wide Transcriptome Analysis Reveals Intermittent Fasting-Induced Metabolic Rewiring in the Liver. Gavin Yong-Quan Ng, et al. Dose Response. 2019 Jul-Sep;17(3):1559325819876780. PMC6764061, F4

Biological pathway analysis using reactome in the liver. (A) Biological pathway enrichment for differentially expressed genes for the IF16 regimen as compared to AL falls under the categories of immune system, signal transduction and metabolism. (B) Biological pathway enrichment for differentially expressed genes for the EOD regimen as compared to AL falls under the categories of immune system, signal transduction and metabolism, metabolism of proteins, cell cycle, and developmental biology. Every other day appears to induce more robust pathway enrichment as compared to IF16. AL indicates ad libitum; EOD, every other day; IF, intermittent fasting.
